Pathway figure: Proposed biosynthetic pathway for hFA-sphingolipids
Paper: Fatty acid 2-hydroxylase regulates cAMP-induced cell cycle exit in D6P2T Schwannoma cells. Nathan L. Alderson, et al. J Lipid Res. 2009 Jun;50(6):1203-1208. PMC2681402, Fig. 1

Caption: Proposed biosynthetic pathway for hFA-sphingolipids. The de novo pathway is postulated based on our in vitro and in vivo evidence (, ). Salvage pathways (not shown) leading to formation of hFA-sphingolipids have not been studied. In addition to C16 fatty acid, many other fatty acids (C14–C34) can be used. The N-acylation step is catalyzed by any of the six isoforms of ceramide synthase (). GSL, glycosphingolipid; SM, sphingomyelin.
